Store-dependent and store-independent Ca2+ signaling in synthetic arterial myocytes
The nonexcitable smooth muscle: Remodeling the smooth muscle ion transport toolkit in disease. Martin T. Johnson, et al. Physiol Rev. 2026 Jul 01;106(3). PMC13218283, F12

Displayed is a synthetic myocyte. Store-operated Ca2+ entry (SOCE) is mediated through CRAC channels encoded by STIM and Orai. The store-independent pathway is mediated through the ARC channel mediated by the same proteins (see text for details). The CRAC channel is activated by STIM1 upon ER Ca2+ store depletion by IP3-generating agonists. Ca2+ entry through CRAC channels stimulates signaling pathways, including NFAT, CaMKIIẟ2, and CREB (the latter likely through Ca2+-dependent activation of Adenylyl cyclase 8 and subsequent production of cAMP and activation of PKA) to stimulate fibroproliferative gene expression. The ARC channel is activated by arachidonic acid (produced downstream receptor activation by either PLA2 or sequential activation of PLC and DAG lipase) and more robustly by its downstream metabolite, leukotrieneC4 (LTC4). ARC channel activation leads to inhibition of AKT signaling to GATA-6 and inhibition of contractile gene expression. Created using BioRender

Text mining of the figure suggests these Homo sapiens genes: STIM1, GATA6, ARC
